SynGO synapse annotation of PRSS12
Organism: Homo sapiens
Type: Gene Ontology causal activity model
Rationale: Fig. 3B shows accumulation of immunoreactivity (immunoperoxidase product) in presynaptic boutons of axodendritic and axospinous synapses in the human cerebral cortex. Fig. 3C-F show examples of immunogold particles associated with vesicles along the presynaptic membrane lining the synaptic cleft. As neurotrypsin contains a signal peptide in is a secreted protein, it is assumed that it is localized within vesicles at the active zone. Caveat: it is unclear whether these are clear synaptic vesicles or dense-core vesicles or rather undefined vesicle-like organelles. Affinity-purified antibodies raised against its proteolytic domain were used for specific neurotrypsin detection (as stated on p. 1780).. Experimental description: Fig. 3. Immunolocalization of neurotrypsin. Neurotrypsin was visualized in adult human cerebral cortex... (p. 1781)
Gene products: PRSS12

Annotated activities:
1. activity of PRSS12 [electron microscopy, immunodetection assay: PMID 12459588]
   occurs in: presynapse (part of glutamatergic synapse (part of cerebral cortex)) [PMID 12459588]